EC 1.14.99.26: 2-hydroxypyridine 5-monooxygenase

Other names: 2-Hydroxypyridine oxygenase
Class: Oxidoreductases (EC 1.-.-.-) > Acting on paired donors, with incorporation or reduction of molecular oxygen. The oxygen incorporated need not be derived from O2 (EC 1.14.-.-) > Miscellaneous (EC 1.14.99.-)
Reaction catalysed:
- 2-hydroxypyridine + AH2 + O2 = 2,5-dihydroxypyridine + A + H2O
Rhea reactions: 2-hydroxypyridine + AH2 + O2 = 2,5-dihydroxypyridine + A + H2O (RHEA:16973)
Comments:
- Also oxidizes 2,5-dihydroxypyridine, but does not act on 3-hydroxypyridine, 4-hydroxypyridine or 2,6-dihydroxypyridine.
